RSPO3 binds to LGR4 and potentiates Wnt/Beta-catenin signaling through Frizzled receptors
Regulation of RSPO3-LGR4 Signaling: Emerging Role in Inflammation Revealed by Network Analysis. Marija Stojanovic, et al. Arch Clin Biomed Res. 2025;9(5). PMC12668471, F1

RSPO3 binds to LGR4 and potentiates Wnt/β-catenin signaling through Frizzled receptors. RSPO3-LGR4 binding promotes ZNRF3/RNF43 autoubiquitination and membrane clearance. Once the ligases are removed from the membrane, more Wnt ligands become available to Frizzled receptors, which enhance the signaling pathway of β-catenin production. LRP5/6 (low-density lipoprotein receptor-related protein 5/6); GSK3β (Glycogen synthase kinase-3 beta); APC (adenomatous polyposis coli); CKI (casein kinase I); TCF/LEF (T-cell factor/lymphoid enhancer factor); ZNRF3 (zinc and ring finger 3); RNF43 (ring finger 43)

Text mining of the figure suggests these Homo sapiens genes: ZNRF3, RSPO3, RNF43, LRP6, LRP5, CTNNB1, GSK3B, APC
